# MTF1
Organism: Homo sapiens
Identifier: Q14872
Protein name: Metal regulatory transcription factor 1

Regulation collected from pathway and interaction resources:
1. LATS1 (Serine/threonine-protein kinase LATS1) inhibits MTF1 [SIGNOR; PMID 35027733]
2. LATS2 (Serine/threonine-protein kinase LATS2) inhibits MTF1 [SIGNOR; PMID 35027733]
3. ATM (Serine-protein kinase ATM) regulates transcription of MTF1 [TRRUST; PMID 12926986]
4. hsa-miR-25-3p targets the mRNA of MTF1 [miRTarBase; PMID 33313245]
5. Phosphorylation at Ser152 by LATS1 [SIGNOR; PMID 35027733]; LATS2 [SIGNOR; PMID 35027733]
6. Binding partners, no direction known: AP1M1 [HPRD, IntAct, SPIKE; PMID 16189514, 19060904]

Intercellular roles and location: intracellular